# Irr regulon

Organism: Oceanicola granulosus HTCC2516
Source: RegPrecise 3
Regulator type: Transcription factor
Regulation mode: repressor
Size: 10 genes in 1 operons
Method: comparative genomics reconstruction; positions are relative to the first gene's start codon

Regulated operons:
- iscR-sufS-sufB-PF02475-PDB:3cvoA-sufC-sufD-PF04893-PF04893-sufS2. Site: TGTTTAGAAGTGTTCTAAACT at -131 (score 6.3). Genes: iscR (OG2516_03700): Iron-sulfur cluster regulator IscR; sufS (OG2516_03695): Cysteine desulfurase (EC 2.8.1.7); sufB (OG2516_03690): Iron-sulfur assembly protein SufB; PF02475 (OG2516_03685): Methyltransferase FkbM; PDB:3cvoA (OG2516_03680): hypothetical protein; sufC (OG2516_03675): Iron-sulfur cluster assembly ATPase protein SufC; sufD (OG2516_03670): Iron-sulfur cluster assembly protein SufD; PF04893 (OG2516_03665): hypothetical protein; PF04893 (OG2516_03660): hypothetical protein; sufS2 (OG2516_03655): Cysteine desulfurase (EC 2.8.1.7), SufS subfamily.

Biological process: Iron homeostasis
Effector: Heme
Regulator family: FUR
Regulator locus tag: OG2516_14758
Regulog: Irr - Rhodobacterales
